Pathway figure: CoQ10biosynthetic pathway with eight known biosynthetic enzymes denoted as COQ1-8
Paper: Human Coenzyme Q10 Deficiency. Catarina M. Quinzii, et al. Neurochem Res. 2007 Apr;32(4-5):723-727. PMC1832150, F1
Possible Homo sapiens genes, matched automatically to the figure's text: COQ2, COQ3, COQ6, COQ5, COQ7

Caption: CoQ10biosynthetic pathway with eight known biosynthetic enzymes denoted as COQ1-8. CoQ10 is composed of a benzoquinone and a decaprenyl side chain. While the quinone ring is derived from amino acids tyrosine or phenylalanine, the isoprenoid side chain is produced by addition of isopentenyl pyrophosphate molecules to geranylgeranyl pyrophosphate (derived from mevalonate pathway) by decaprenyl diphosphate synthase. After para-hydroxybenzoate and decaprenyl pyrophosphate are produced, at least seven enzymes (encoded by COQ2-8) catalyze condensation, methylation, decarboxylation, and hydroxylation reactions to synthesize CoQ10
